V5-6: pathway-derived functional interactions
Reactome functional interaction network. Organism: Homo sapiens.

V5-6 acts on [catalysis, same complex, shared input] VAV1, VAV2, VAV3.
V5-6 acts on [catalysis] BTK, C2, C4A, C4B, GAB2, GRAP2, GRB2, ITK, LAT, LAT2, LCP2, PRKCQ, RAC1, SHC1, SOS1, TEC.
V5-6 acts on and is acted on by [activation, catalysis, same complex, shared input] C1QA, C1QB, C1QC.
V5-6 acts on and is acted on by [catalysis, same complex, shared input] CD247, CD3G, FCGR1A, FCGR2A, FCGR3A, IGHG1, IGHG2, IGHG3, IGHG4, IGHV, IGHV1-2, IGHV1-46, IGHV1-69, IGHV2-5, IGHV2-70, IGHV3-11, IGHV3-13, IGHV3-23, IGHV3-30, IGHV3-33, IGHV3-48, IGHV3-53, IGHV3-7, IGHV3-9, IGHV4-34, IGHV4-39, IGHV4-59, IGHV7-81, IGLC1, IGLC2, IGLC3, IGLC6, IGLC7, PLCG1, PLCG2, SYK.
V5-6 acts on and is acted on by [catalysis, shared input] IGKC, IGKV1-12, IGKV1-16, IGKV1-17, IGKV1-33, IGKV1-39, IGKV1-5, IGKV1D-12, IGKV1D-16, IGKV2-29, IGKV2-30, IGKV2D-28, IGKV2D-30, IGKV2D-40, IGKV3-11, IGKV3-15, IGKV3-20, IGKV3D-20, IGKV4-1, IGKV5-2, IGLV, IGLV1-40, IGLV1-44, IGLV1-47, IGLV1-51, IGLV2-11, IGLV2-14, IGLV2-23, IGLV2-8, IGLV3-1, IGLV3-19, IGLV3-21, IGLV3-25, IGLV3-27, IGLV6-57, IGLV7-43, V1-11, V1-13, V1-16, V1-20, V1-3, V1-5, V1-7, V1-9, V2-11, V2-15, V2-17, V2-19, V2-8, V3-2, V3-3, V3-4, V4-1, V4-2, V4-6, V5-1, V5-4.
V5-6 is acted on by [activation] CRP.
V5-6 is acted on by [catalysis, same complex] LYN.
V5-6 is acted on by [catalysis] FGR, FYN, HCK, SRC, YES1.
V5-6 is functionally linked, without direction, to [same complex, shared input] CRK, DOCK1, ELMO1, ELMO2, FCAMR, FCER1A, FCER1G, FCGR2B, MS4A2, PIK3CA, PIK3CB, PIK3R1, PIK3R2, SERPING1.
V5-6 is functionally linked, without direction, to [same complex] AMBP, C1R, C1S, IGHA1, IGHA2, IGHE, JCHAIN.
V5-6 is functionally linked, without direction, to [shared input] ACTR2, ACTR3, ARPC1A, ARPC1B, ARPC2, ARPC3, ARPC4, ARPC5, MYH2, MYO1C.